S-adenosyl-L-methionine biosynthesis in Streptococcus pyogenes serotype M3 (strain ATCC BAA-595 / MGAS315)

Class: Amino-acid biosynthesis

Sub-pathway: S-adenosyl-L-methionine from L-methionine
Step 1 of 1: S-adenosylmethionine synthase, gene metK (SpyM3_1034), UniProt P0DF54, EC 2.5.1.6
  L-methionine + ATP + H2O = S-adenosyl-L-methionine + phosphate + diphosphate [RHEA:21080]
  Cofactors: Mg(2+), K(+)
  Location: Cytoplasm
  Evidence for the pathway: by sequence model
